Automatic matches of the figure's words to Homo sapiens gene names (unchecked): CD36, PPARA, IRS1, KEAP1

Caption: Intracellular signaling transduction mediated by polyphenols for the treatment of NAFLD. Polyphenols may prevent injury in hepatocytes associated with NAFLD through several signaling pathways: (1) suppressing activation of NF-κB pathway to inhibit inflammation; (2) increasing β-fatty acid oxidation by upregulating PPARα; (3) inhibiting lipogenesis via downregulation of SREBP-1c by AMPK activation; and (4) enhancing antioxidant defense through Nrf2 pathway.
Paper: The Potential and Action Mechanism of Polyphenols in the Treatment of Liver Diseases. Sha Li, et al. Oxid Med Cell Longev. 2018;2018:8394818. PMC5817364, F2
Pathway figure: Polyphenols for the treatment of NAFLD
